Reaction: 1-(5Z,8Z,11Z,14Z,17Z)-Eicosapentaenoyl-sn-glycerol-3-phosphate (MNXM1091660) + (5Z,8Z,11Z,14Z,17Z)-eicosapentaenoate (MNXM727959) = 1-5,8,11,14,17-eicosapentaenoyl-2-5,8,11,14,17-eicosapentaenoyl-sn-glycerol-3-phosphate (MNXM1093571) + H2O (WATER)
Not balanced or not checked.
Compounds:
- 1-(5Z,8Z,11Z,14Z,17Z)-Eicosapentaenoyl-sn-glycerol-3-phosphate (MNXM1091660; biggM:1eicos58111417eg3p)
- (5Z,8Z,11Z,14Z,17Z)-eicosapentaenoate (MNXM727959; chebi:58562), C20H29O2, charge -1, SMILES CC/C=C\C/C=C\C/C=C\C/C=C\C/C=C\CCCC(=O)[O-]
- 1-5,8,11,14,17-eicosapentaenoyl-2-5,8,11,14,17-eicosapentaenoyl-sn-glycerol-3-phosphate (MNXM1093571; biggM:pa205n3)
- H2O (WATER; mnx:WATER), H2O, charge 0, SMILES [H]O[H]

The same reaction in each source database:
- BiGG: H+ + Timnodonic acid C20:5, n-3 + 1-(5Z,8Z,11Z,14Z,17Z)-Eicosapentaenoyl-sn-glycerol-3-phosphate = H2O H2O + 1-5,8,11,14,17-eicosapentaenoyl-2-5,8,11,14,17-eicosapentaenoyl-sn-glycerol-3-phosphate

Names: Phospholipase A2 (20:5(5Z,8Z,11Z,14Z,17Z)/20:5(5Z,8Z,11Z,14Z,17Z)) (PA)

Source identifiers: BiGG PLA2PA_EPA_EPA_c
MetaNetX MNXR160840
